FORMYL-THF-GLU-N (cpd27039) in ModelSEED biochemistry

formula C20H21N7O6R, charge -1; SMILES *C(=O)CC[C@H](NC(=O)c1ccc(N(C=O)C[C@H]2CNc3nc(N)[nH]c(=O)c3N2)cc1)C(=O)[O-]

Synonyms: a 10-formyltetrahydrofolate; an N10-formyltetrahydrofolate

MetaCyc FORMYL-THF-GLU-N

Formed in:
- H2O + CPD-5727 <=> FORMYL-THF-GLU-N (rxn24147, EC 3.5.4.9)
- H2O + 5-10-METHENYL-THF-GLU-N <=> H+ + FORMYL-THF-GLU-N (rxn46254, EC 3.5.4.9)
- ATP + L-Glutamate + FORMYL-THF-GLU-N <=> ADP + Phosphate + FORMYL-THF-GLU-N (rxn60833)
Consumed in:
- ADP + Phosphate + FORMYL-THF-GLU-N <=> ATP + Formate + THF-GLU-N (rxn24148, EC 6.3.4.3)
- UDP-L-Ara4N + FORMYL-THF-GLU-N <=> H+ + UDP-L-Ara4FN + THF-GLU-N (rxn41405, EC 2.1.2.13)
- NAD + FORMYL-THF-GLU-N <=> NADH + H+ + 10-FORMYL-DIHYDROFOLATE-GLU-N (rxn41879)
- O2 + L-Phenylalanine + FORMYL-THF-GLU-N <=> L-Tyrosine + CPD-14931 (rxn43606)
- GAR + FORMYL-THF-GLU-N <=> H+ + N-Formyl-GAR + THF-GLU-N (rxn43869, EC 2.1.2.2)
- dTDP-4-amino-4,6-dideoxy-D-glucose + FORMYL-THF-GLU-N <=> H+ + THF-GLU-N + dTDP-4-formamido-4,6-dideoxy-alpha-D-glucose (rxn44378)
- AICAR + FORMYL-THF-GLU-N <=> FAICAR + THF-GLU-N (rxn44635, EC 2.1.2.3)
- FORMYL-THF-GLU-N + L-methionyl-tRNAfmet <=> H+ + THF-GLU-N (rxn46982, EC 2.1.2.9)
- H2O + NADP + FORMYL-THF-GLU-N <=> NADPH + CO2 + H+ + THF-GLU-N (rxn47501, EC 1.5.1.6)
- H2O + FORMYL-THF-GLU-N <=> Formate + H+ + THF-GLU-N (rxn48075, EC 3.5.1.10)
- N5-hydroxy-L-ornithine + FORMYL-THF-GLU-N <=> N5-formyl-N5-hydroxy-L-ornithine + THF-GLU-N (rxn48439)
- dTDP-3-amino-3,6-dideoxy-alpha-D-galactopyranose + FORMYL-THF-GLU-N <=> H+ + THF-GLU-N + dTDP-3-deoxy-3-formamido-alpha-D-fucose (rxn57090)
- 4-amino-4,6-dideoxy-D-mannose + FORMYL-THF-GLU-N <=> H+ + THF-GLU-N + GDP-N-formyl-alpha-D-perosamine (rxn58600)
- FORMYL-THF-GLU-N + 3-aminosalicyl-[AntG acyl-carrier protein] <=> THF-GLU-N + 3-formamidosalicyl-[AntG acyl-carrier protein] (rxn60323)
- FORMYL-THF-GLU-N + UDP-2-acetamido-4-amino-2,4,6-trideoxy-alpha-D-galactose <=> H+ + THF-GLU-N + UDP-2-acetamido-4-formamido-2,4,6-trideoxy-alpha-D-galactose (rxn60493)